A biosynthetic gene cluster
Organism: Xenorhabdus nematophila ATCC 19061 (NCBI taxon 406817)
Biosynthetic class: NRPS, Type I
Locus: FN667742.1, positions 2235579-2245621. Evidence linking the locus to the compound: Knock-out studies
Annotation: completeness complete, quality questionable.

Genes, in cluster order
xndA (XNC1_2299, CBJ90358.1; 2000 aa, - strand): putative Peptide synthetase. role: scaffold biosynthesis; domain order Condensation_LCL - AMP-binding - nMT - PCP - Condensation_LCL
xndB (XNC1_2300, CBJ90359.1; 1347 aa, - strand): putative Peptide synthetase. role: scaffold biosynthesis (shown by knock-out); domain order AMP-binding - nMT - PCP

References: PMID 25080196, PMID 18491867, PMID 21888371

This cluster makes xenortide A, xenortide B, xenortide C, xenortide D (MIBiG BGC0000465).

Compounds
xenortide A: C25H35N3O2, 409.2729 Da; SMILES CN[C@@H](CC(C)C)C(=O)N(C)[C@@H](CC1=CC=CC=C1)C(=O)NCCC1=CC=CC=C1; bioactivity: cytotoxic; database ids npatlas:NPA010726, pubchem:24900168
xenortide B: C27H36N4O2, 448.2838 Da; SMILES CN[C@@H](CC(C)C)C(=O)N(C)[C@@H](CC1=CC=CC=C1)C(=O)NCCC1=CNC2=C1C=CC=C2; bioactivity: cytotoxic; database ids npatlas:NPA018977, pubchem:24900169
xenortide C: C24H33N3O2, 395.2573 Da; SMILES CN[C@@H](C(C)C)C(N([C@H](C(NCCC1=CC=CC=C1)=O)CC2=CC=CC=C2)C)=O
xenortide D: C26H34N4O2, 434.2682 Da; SMILES CN[C@@H](C(C)C)C(=O)N(C)[C@@H](CC1=CC=CC=C1)C(=O)NCCC1=CNC2=CC=CC=C12; database ids npatlas:NPA016799